Reaction: CMP (MNXM1103302) + Phosphatidylglycerophosphate (ditetradec-7-enoyl, n-C14:1) (MNXM5271) = sn-glycerol 3-phosphate (MNXM66) + CDP-1,2-ditetradec-7-enoylglycerol (MNXM736325)
Mass and charge balanced.
Compounds:
- CMP (MNXM1103302; chebi:60377), C9H12N3O8P, charge -2, SMILES NC1=NC(=O)N([C@@H]2O[C@H](COP(=O)([O-])[O-])[C@@H](O)[C@H]2O)C=C1
- Phosphatidylglycerophosphate (ditetradec-7-enoyl, n-C14:1) (MNXM5271; biggM:pgp141), C34H62O13P2, charge -2, SMILES CCCCCCC=CCCCCCC(=O)OCC(COP(=O)([O-])OCC(O)COP(=O)([O-])O)OC(=O)CCCCCC=CCCCCCC
- sn-glycerol 3-phosphate (MNXM66; chebi:57597), C3H7O6P, charge -2, SMILES O=P([O-])([O-])OC[C@H](O)CO
- CDP-1,2-ditetradec-7-enoylglycerol (MNXM736325; biggM:cdpdtdec7eg), C40H67N3O15P2, charge -2, SMILES CCCCCCC=CCCCCCC(=O)OCC(COP(=O)([O-])OP(=O)([O-])OCC1OC(N2C=CC(N)=NC2=O)C(O)C1O)OC(=O)CCCCCC=CCCCCCC

The same reaction in each source database:
- BiGG: CMP C9H12N3O8P + H+ + Phosphatidylglycerophosphate (ditetradec-7-enoyl, n-C14:1) = CDP-1,2-ditetradec-7-enoylglycerol + Glycerol 3-phosphate

Names: Phosphatidylglycerol synthase (n-C14:1)

Source identifiers: BiGG PGSA141
MetaNetX MNXR102591
